Itga4+Itgb1
Organism: Mus musculus

Ligands in cell-cell communication lists:
Fn1 (Fibronectin): listed by Baccin 2020, CellChatDB v2, LIANA mouse consensus; FN1 signalling; ecm-receptor; KEGG: mmu04512; ecm ligand; curators' verdict: correct; PMID 16988024
Spp1 (Osteopontin): listed by Baccin 2020, CellChatDB v2, LIANA mouse consensus; SPP1 signalling; secreted signaling; ecm ligand; curators' verdict: correct; PMID 21907263, 16988024
Jam2 (Junctional adhesion molecule B): listed by Baccin 2020, LIANA mouse consensus; membrane ligand; curators' verdict: correct
Mdk (Midkine): listed by CellChatDB v2, LIANA mouse consensus; MK signalling; secreted signaling; PMID 28356350
Vcam1 (Vascular cell adhesion protein 1): listed by Baccin 2020, LIANA mouse consensus; membrane ligand; curators' verdict: correct; PMID 16988024
Cd14 (Monocyte differentiation antigen CD14): listed by Baccin 2020; membrane ligand; curators' verdict: correct; PMID 17274987
Cx3cl1 (Fractalkine): listed by Baccin 2020; Chemokine; membrane ligand; curators' verdict: correct; PMID 23125415
Icam4 (Intercellular adhesion molecule 4): listed by Baccin 2020; membrane ligand; curators' verdict: correct; PMID 16988024
Madcam1 (Mucosal addressin cell adhesion molecule 1): listed by Baccin 2020; membrane ligand; curators' verdict: correct; PMID 16988024
Thbs1|Thbs2: listed by Baccin 2020; ecm ligand; curators' verdict: correct; PMID 16988024